Relations of Homo sapiens LINC00452 in Comparative Toxicogenomics Database, through Pathway Commons

LINC00452 is affected by N(alpha)-methyl-L-tryptophan [PMID 31054353]; methylisothiazolinone [PMID 31629900]; valproic acid [PMID 29154799].